Pathway figure: Differentially methylated genes enriched in the AMPK signaling pathway
Paper: Changes of DNA Methylation Pattern in Metabolic Pathways Induced by High-Carbohydrate Diet Contribute to Hyperglycemia and Fat Deposition in Grass Carp (Ctenopharyngodon idellus). Wen-Jing Cai, et al. Front Endocrinol (Lausanne). 2020;11:398. PMC7381294, F7
Automatic matches of the figure's words to Homo sapiens gene names (unchecked): ADIPOQ, LEPR, STAT3, FAS, PEPC

Caption: Differentially methylated genes enriched in the AMPK signaling pathway. (A) Genes differentially methylated in the promoter region. (B) Genes differentially methylated in the gene body regions. The colors of the ellipses were shaded according to significance level. Red: the DNA methylation levels of the control group were significantly higher than those in the high carbohydrate (HC) group [log2ratio(control/HC) ≥ 0 and corrected p ≤ 0.05]. Green: the DNA methylation levels of the control group were significantly lower than those in the HC group (log2ratio(control/HC) ≥ 0 and corrected p ≤ 0.05). Gray: not significantly changed.
